Cell type: Phloem, shoot
Species: Solanum lycopersicum
Database: GreenCells
Tissue: shoot

Markers from single-cell data (mRNA) (146):
- gene:Solyc05g051735.1
- gene:Solyc03g112620.4
- gene:Solyc02g084950.3
- gene:Solyc11g066950.2
- gene:Solyc02g063030.4
- gene:Solyc07g063850.3
- gene:Solyc09g082830.4
- gene:Solyc06g053450.4
- gene:Solyc06g076140.4
- gene:Solyc07g018290.4
- gene:Solyc01g009340.4
- gene:Solyc06g074820.3
- gene:Solyc07g008010.4
- gene:Solyc11g044470.3
- gene:Solyc01g103790.3
- gene:Solyc09g009700.4
- gene:Solyc04g007950.4
- gene:Solyc03g031890.3
- gene:Solyc11g066130.1
- gene:Solyc03g121300.2
- gene:Solyc01g109700.3
- gene:Solyc05g010400.3
- gene:Solyc01g111840.3
- gene:Solyc06g059870.1
- gene:Solyc07g009130.4
- gene:Solyc03g005960.3
- gene:Solyc05g055290.3
- gene:Solyc04g077990.3
- gene:Solyc04g080940.4
- gene:Solyc02g080530.3
- gene:Solyc07g020960.3
- gene:Solyc03g118780.3
- gene:Solyc10g085850.1
- gene:Solyc06g075370.3
- gene:Solyc01g104030.3
- gene:Solyc01g094690.4
- gene:Solyc07g062140.3
- gene:Solyc04g058150.3
- gene:Solyc06g005560.4
- gene:Solyc02g080880.4
- gene:Solyc07g056640.1
- gene:Solyc02g090330.3
- gene:Solyc10g084320.3
- gene:Solyc06g076220.3
- gene:Solyc05g006610.4
- gene:Solyc03g120910.4
- gene:Solyc03g081260.4
- gene:Solyc08g067180.4
- gene:Solyc04g005910.3
- gene:Solyc07g007755.1
- gene:Solyc03g097380.4
- gene:Solyc08g066840.3
- gene:Solyc09g082370.4
- gene:Solyc01g094640.4
- gene:Solyc09g065590.3
- gene:Solyc09g008380.3
- gene:Solyc02g081980.3
- gene:Solyc02g078040.3
- gene:Solyc02g088230.3
- gene:Solyc01g079410.3
- gene:Solyc03g116060.4
- gene:Solyc08g080730.3
- gene:Solyc03g123630.4
- gene:Solyc03g119060.3
- gene:Solyc06g051260.4
- gene:Solyc03g118510.3
- gene:Solyc01g103530.3
- gene:Solyc05g014240.4
- gene:Solyc05g005010.3
- gene:Solyc10g045380.2
- gene:Solyc12g026430.3
- gene:Solyc08g083240.3
- gene:Solyc02g083880.3
- gene:Solyc11g068960.2
- gene:Solyc02g092480.4
- gene:Solyc05g006160.4
- gene:Solyc03g114020.3
- gene:Solyc01g098500.3
- gene:Solyc05g007880.4
- gene:Solyc11g062440.2
- gene:Solyc12g044410.2
- gene:Solyc01g099600.4
- gene:Solyc01g111600.3
- gene:Solyc01g079880.3
- gene:Solyc07g056260.4
- gene:Solyc01g111110.3
- gene:Solyc05g007160.3
- gene:Solyc02g084720.3
- gene:Solyc03g113910.3
- gene:Solyc01g090240.3
- gene:Solyc01g096070.3
- gene:Solyc02g089550.3
- gene:Solyc01g091620.3
- gene:Solyc09g091920.3
- gene:Solyc01g100030.5.1
- gene:Solyc06g083080.3
- gene:Solyc08g075120.3
- gene:Solyc12g019320.2
- gene:Solyc12g013700.2
- gene:Solyc01g096450.4
- gene:Solyc08g075520.4
- gene:Solyc01g097290.4
- gene:Solyc02g077880.3
- gene:Solyc05g009470.4
- gene:Solyc02g092590.3
- gene:Solyc02g070540.3
- gene:Solyc04g079340.3
- gene:Solyc06g065650.3
- gene:Solyc02g030170.4
- gene:Solyc11g069190.2
- gene:Solyc04g081260.3
- gene:Solyc11g071810.2
- gene:Solyc05g006020.3
- gene:Solyc07g008180.4
- gene:Solyc09g092260.4
- gene:Solyc10g005880.3
- gene:Solyc03g119110.4
- gene:Solyc06g072700.3
- gene:Solyc09g011380.3
- gene:Solyc02g024070.3
- gene:Solyc07g047890.4
- gene:Solyc02g064680.4
- gene:Solyc01g005120.3
- gene:Solyc08g083250.4
- gene:Solyc01g111170.3
- gene:Solyc07g049370.2
- gene:Solyc03g114940.3
- gene:Solyc09g014620.3
- gene:Solyc07g066340.3
- gene:Solyc06g068880.3
- gene:Solyc01g100040.3
- gene:Solyc02g078800.4
- gene:Solyc10g005080.3
- gene:Solyc12g056220.2
- gene:Solyc03g115200.3
- gene:Solyc06g073920.3
- gene:Solyc09g076050.4
- gene:Solyc07g043270.3
- gene:Solyc09g090040.3
- gene:Solyc02g070875.1
- gene:Solyc03g082590.4
- gene:Solyc02g085050.3
- gene:Solyc10g084970.2
- gene:Solyc12g009580.2
- gene:Solyc03g071627.1
- gene:Solyc01g111830.3
